Toll, IMD, JAK/STAT pathways for immune response to pathogens
Drosophila melanogaster pathway, WikiPathways WP3830
Classified as: altered transcription pathway; signaling pathway

Yeast, fungi, virus, and lysine-type peptidoglycan (k-type PGN) signal proteins persephone (psh) and GRASS in the Toll Pathway. These proteins signal downstream to sphinx1/2, spheroide, and spirit which leads to activation of Spatzle (spz). Spz binds to Toll which activates death domain-containing molecules (MyD88, Tube, Pelle). Pellino ubiquinates Pelle which allows TRAF to activate DIF which activates Dorsal facilitated by the ubiquitination of cactus. Dorsal translocates to nucleus to upregulate immune genes. The IMD pathway is activated by mono-diaminopimelic acid-type peptidoglycans (DAP-type PGN) that starts a cascade of activation of Fadd, Dredd, Tak1/Tab2 coomplex and leads to the activation, translocation, and effector gene promotion of Relish. The JAK/STAT pathway is activated by Virus and unpaired gene particles  binding to dome/JAK/STAT complex leading to the activation of the STAT complex which translocates to the nucleus to promote transcription of effector genes. This pathway was taken from Figure 2A of Severo et al.

How the pathway is wired:
- Fungi -> PGRP-SD:PGRP-SA complex
- Fungi -> GNBP2:GNBP1:GNBP3 complex
- PGRP-SD:PGRP-SA complex -> grass
- grass -> spirit
- GNBP2:GNBP1:GNBP3 complex -> psh
- psh -> sphinx1
- psh -> sphinx2
- Yeast -> PGRP-SD:PGRP-SA complex
- Yeast -> GNBP2:GNBP1:GNBP3 complex
- Virus -> PGRP-SD:PGRP-SA complex
- Virus -> GNBP2:GNBP1:GNBP3 complex
- K-Type PGN -> PGRP-SD:PGRP-SA complex
- K-Type PGN -> GNBP2:GNBP1:GNBP3 complex
- GNBP1 -> grass
- nec -| psh
- spirit:spheroide:sphinx1:sphinx2 complex -> SPE
- SPE -> spz:spz2 (NT1) complex
- spz:spz2 (NT1) complex -> Protein Toll (Tl)
- Protein Toll (Tl) -> Myd88
- Myd88 -> Protein Tube
- Protein Tube -> Pelle (pll) {PolyUb}
- Pelle (pll) {PolyUb} -> TRAF2 (Traf6)
- TRAF2 (Traf6) -> Dif
- Dif -> Dorsal (dl) (inhibited by Cactus {PolyUb})
- Dorsal (dl) -> Dorsal (dl) [nucleus]
- Dorsal (dl) [nucleus] -> Upregulation of Immune Genes [nucleus]
- DAP-Type PGN Virus -> PGRP-SC (PGRP-SC1a):PGRP-LB complex
- DAP-Type PGN Virus -> PGRP-LE
- PGRP-SC (PGRP-SC1a):PGRP-LB complex -> PGRP-LC
- PGRP-LC -> imd {PolyUb}
- imd {PolyUb} -> Fadd
- Fadd -> Dredd {PolyUb}
- Dredd {PolyUb} -> imd {PolyUb}
- Dredd {PolyUb} -> Tab2:Tak1 complex
- Tab2:Tak1 complex -> IkkB (IKKbeta):Ikky {PolyUb} complex
- Tab2:Tak1 complex -> JNK (bsk)
- IkkB (IKKbeta):Ikky {PolyUb} complex -> Relish
- Relish -> Relish [nucleus]
- Relish [nucleus] drives transcription or translation of Effector Genes [nucleus]
- PGRP-LE -> PGRP-LC
- CLIP-SP -> SPE
- Virus -> 2xSTAT (Stat92E):2xdome:2xJAK (hop) {P} complex
- 2xSTAT (Stat92E):2xdome:2xJAK (hop) {P} complex -> 2xSTAT (Stat92E) complex
- 2xSTAT (Stat92E) complex -> 2xSTAT (Stat92E) complex
- 2xSTAT (Stat92E) complex drives transcription or translation of Effector Genes [nucleus]
- upd2 -> 2xSTAT (Stat92E):2xdome:2xJAK (hop) {P} complex
- Effete:Bendless:Uev1a:IAP2 (Diap2) complex -| Dredd {PolyUb}
- Socs (Socs16D) -| JAK (hop) {P}
- Protein pellino (Pli) -> Pelle (pll) {PolyUb}
- PIAS (Su(var)2-10) -| 2xSTAT (Stat92E) complex

Members (46): Stat92E, nec, PGRP-SC1a, psh, Dif, IKKbeta, Tl, spirit, sphe, PGRP-SD, PGRP-LB, Tab2, Myd88, sphinx1, sphinx2, imd, Traf6, grass, Socs16D, SPE, PGRP-LC, cact, Tak1, PGRP-SA, dome, spz, GNBP2, Su(var)2-10, tub, PGRP-LE, GNBP1, Rel, bsk, Fadd, NT1, Dredd, Pli, pll, dl, GNBP3, hop, eff, ben, Uev1A, Diap2, upd2

Diagram labels: Toll Pathway; IMD Pathway; JAK/STAT Pathway; Phosphorylation; Cleavage; Promote Ubiquitin Binding
Notes on components:
- PGRP-SC (PGRP-SC1a): PGRP-SC Not Specified
- Ikky {PolyUb}: Identifier Not Found
- Socs (Socs16D): Socs Not Specified
- Dorsal (dl): Dorsal Not Specified
- CLIP-SP: Identifier Not Found
References:
- Severo MS et al. (2013) The 'ubiquitous' reality of vector immunology. Cell Microbiol. PMID 23433059